Nordefrin
Mus musculus, Comparative Toxicogenomics Database, MeSH D008771

Effects on cell and tissue processes:
- Nordefrin promotes the reaction [INS protein results in increased establishment of protein localization to plasma membrane], in 3T3-L1 Cells (PMID 30591588)
- Nordefrin promotes the reaction [[INS protein results in increased establishment of protein localization to plasma membrane] which affects the localization of SLC2A4 protein], in 3T3-L1 Cells (PMID 30591588)
